# hsa-miR-4302

Organism: Homo sapiens
Source: miRTarBase
Content: experimentally tested microRNA to target interactions; genes are those of the organism named

Weak evidence from HITS-CLIP, PMID 19536157 (8):
TRAF1, SETBP1, ELN, LAX1, CHCHD4, PRDM12, TFAP2B, PYROXD1

Weak evidence from HITS-CLIP, PMID 23313552 (6):
HIF1AN, PAX4, SCAMP3, TFDP2, VPS53, ZNF33A

Weak evidence from HITS-CLIP, PMID 23824327 (9):
ATXN1, ZNF587B, IL2RA, COL4A4, XIAP, RNF115, POLA2, STK4, RAET1E

Weak evidence from HITS-CLIP, PMID 24906430 (4):
ITGA11, MATCAP1, SPRY4, ZBTB20

Weak evidence from HITS-CLIP, PMID 27418678 (2):
- DDHD1 (DDHD domain containing 1)
- PRKAR2A (protein kinase cAMP-dependent type II regulatory subunit alpha)

Weak evidence from PAR-CLIP, PMID 20371350 (28):
- ANGPTL3 (angiopoietin like 3)
- CCDC14 (coiled-coil domain containing 14)
- CFAP418 (cilia and flagella associated protein 418)
- DNAJC10 (DnaJ heat shock protein family (Hsp40) member C10)
- EIF4E (eukaryotic translation initiation factor 4E)
- KNSTRN (kinetochore localized astrin (SPAG5) binding protein)
- LDHD (lactate dehydrogenase D)
- LPP (LIM domain containing preferred translocation partner in lipoma)
- PAIP2 (poly(A) binding protein interacting protein 2)
- PPIP5K2 (diphosphoinositol pentakisphosphate kinase 2)
- SERTAD2 (SERTA domain containing 2)
- SFT2D2 (SFT2 domain containing 2)
- SIGLEC14 (sialic acid binding Ig like lectin 14)
- SOD2 (superoxide dismutase 2)
- SULT1B1 (sulfotransferase family 1B member 1)
- ZFP1 (ZFP1 zinc finger protein)
- ZNF195 (zinc finger protein 195)
- ZNF215 (zinc finger protein 215)
- ZNF286B (zinc finger protein 286B (pseudogene))
- ZNF415 (zinc finger protein 415)
- ZNF468 (zinc finger protein 468)
- ZNF525 (zinc finger protein 525)
- ZNF584 (zinc finger protein 584)
- ZNF611 (zinc finger protein 611)
- ZNF625 (zinc finger protein 625)
- ZNF791 (zinc finger protein 791)
- ZNF844 (zinc finger protein 844)
- ZNF846 (zinc finger protein 846)

Weak evidence from PAR-CLIP, PMID 21572407 (5):
ABI2 CHAC1 EVI5L GXYLT2 PPP6C

Weak evidence from PAR-CLIP, PMID 22012620 (5):
AKAP17A, EDA2R, IL17REL, PSAPL1, RIC8A

Weak evidence from PAR-CLIP, PMID 22100165 (2):
CXXC4 PFN4

Weak evidence from PAR-CLIP, PMID 22291592 (2):
APOL2, GCK

Weak evidence from PAR-CLIP, PMID 23446348 (15):
AP3S2 ARPIN-AP3S2 BUB1 C9orf40 DYNAP EXTL3 POLR2F SLC24A4 ZNF117 ZNF121 ZNF394 ZNF669 ZNF772 ZNF788P ZNF83

Weak evidence from PAR-CLIP, PMID 23592263 (32):
KPNA2, MT1E, MAP3K2, POLR2D, ZNF449, SHMT1, PSMA7, GOLGA8B, SLC25A36, EFNB1, KLHL21, PIN1, LNPEP, QDPR, THBS1, SMG1, PGAM4, PLXND1, CEP120, E2F3, PEX26, DGS2, CAND1, SHOC2, SFMBT2,
ZNF24, SGK1, MEIS3P1, PDE11A, SLC7A5, C1orf226, MAT2A

Weak evidence from PAR-CLIP, PMID 24398324 (5):
DNTTIP2, FRK, INTU, TMEM106B, ZNF460

Weak evidence from PAR-CLIP, PMID 26701625 (15):
- PGAP4 (post-GPI attachment to proteins GalNAc transferase 4)
- MSI2 (musashi RNA binding protein 2)
- JUNB (JunB proto-oncogene, AP-1 transcription factor subunit)
- MSX1 (msh homeobox 1)
- ZBTB37 (zinc finger and BTB domain containing 37)
- HLA-C (major histocompatibility complex, class I, C)
- SRF (serum response factor)
- SEC16A (SEC16 homolog A, endoplasmic reticulum export factor)
- VASP (vasodilator stimulated phosphoprotein)
- WDR82 (WD repeat domain 82)
- CELF1 (CUGBP Elav-like family member 1)
- ELFN2 (extracellular leucine rich repeat and fibronectin type III domain containing 2)
- ITPRID2 (ITPR interacting domain containing 2)
- PGAM1 (phosphoglycerate mutase 1)
- DDX6 (DEAD-box helicase 6)

Weak evidence from PAR-CLIP, PMID 27292025 (5):
- PRRC2C (proline rich coiled-coil 2C)
- RAB42 (RAB42, member RAS oncogene family)
- SLC10A7 (solute carrier family 10 member 7)
- SLC2A5 (solute carrier family 2 member 5)
- ZDHHC9 (zDHHC palmitoyltransferase 9)
